# Retromer-dependent Vacuolar Protein Sorting (R-VPS)
Organism: Homo sapiens
Source: TCDB, family

Members (3):
1. SORCS1, SORCS3, SORT1